Curated lipid reactions of one Homo sapiens enzyme (SwissLipids):

- 1-O-palmitoyl-2-O-(5-oxovaleryl)-sn-glycero-3-phosphocholine + H2O => 1-hexadecanoyl-sn-glycero-3-phosphocholine + H+ + 5-oxopentanoate [RHEA:40484]
- 1-hexadecanoyl-2-[9-hydroperoxy-(10E-octadecenoyl)]-sn-glycero-3-phosphocholine + H2O => 1-hexadecanoyl-sn-glycero-3-phosphocholine + 9-hydroperoxy-10E-octadecenoate + H+ [RHEA:41152]
- 1-palmitoyl-2-(10-hydroperoxy-8E-octadecenoyl)-sn-glycero-3-phosphocholine + H2O => H+ + 1-hexadecanoyl-sn-glycero-3-phosphocholine + 10-hydroperoxy-8E-octadecenoate [RHEA:41156]
- 1-hexadecanoyl-2-glutaroyl-sn-glycero-3-phosphocholine + H2O => 1-hexadecanoyl-sn-glycero-3-phosphocholine + glutarate + H+ [RHEA:41160]
- 1-hexadecanoyl-2-(9-oxononanoyl)-sn-glycero-3-phosphocholine + H2O => 9-oxononanoate + H+ + 1-hexadecanoyl-sn-glycero-3-phosphocholine [RHEA:41180]
- H2O + 1-O-octadecyl-2-acetyl-sn-glycero-3-phosphocholine => H+ + 1-O-octadecyl-sn-glycero-3-phosphocholine + acetate [RHEA:41184]
- H2O + 1-hexadecanoyl-2-acetyl-sn-glycero-3-phosphocholine => H+ + 1-hexadecanoyl-sn-glycero-3-phosphocholine + acetate [RHEA:41204]
- 1-hexadecanoyl-2-propionyl-sn-glycero-3-phosphocholine + H2O => H+ + 1-hexadecanoyl-sn-glycero-3-phosphocholine + propionate [RHEA:41192]
- 1-hexadecanoyl-2-butanoyl-sn-glycero-3-phosphocholine + H2O => butyrate + 1-hexadecanoyl-sn-glycero-3-phosphocholine + H+ [RHEA:41196]
- H2O + 1-hexadecanoyl-2-pentanoyl-sn-glycero-3-phosphocholine => valerate + 1-hexadecanoyl-sn-glycero-3-phosphocholine + H+ [RHEA:41200]
- H2O + 1-O-alkyl-2-acetyl-sn-glycero-3-phosphocholine => 1-O-alkyl-sn-glycero-3-phosphocholine + H+ + acetate [RHEA:17778]
- 1-O-tetradecyl-2-acetyl-sn-glycero-3-phosphocholine + H2O => 1-O-tetradecyl-sn-glycero-3-phosphocholine + H+ + acetate [RHEA:41369]
- H2O + 1-O-dodecyl-2-acetyl-sn-glycero-3-phosphocholine => acetate + H+ + 1-O-dodecyl-sn-glycero-3-phosphocholine [RHEA:41373]
- H2O + 1-O-decyl-2-O-acetyl-sn-glycero-3-phosphocholine => 1-O-decyl-sn-glycero-3-phosphocholine + acetate + H+ [RHEA:41377]

Together, these records describe PLA2G7 (Platelet-activating factor acetylhydrolase, Q13093), Homo sapiens.